MNXR94705: 1-acylglycerophosphoethanolamine O-acyltransferase (18:1(9Z)/18:1(9Z))

Reaction: 1-Acyl-sn-glycero-3-phosphoethanolamine (18:1(9Z)) (MNXM145880) + (9Z)-octadecenoyl-coa (MNXM728573) = CoA (MNXM727276) + Phosphatidylethanolamine (18:1(9Z)/18:1(9Z)) (MNXM737426)
Not balanced or not checked.

The same reaction in each source database:
- BiGG 1AGPEAT1819Z1819Z (1-acylglycerophosphoethanolamine O-acyltransferase (18:1(9Z)/18:1(9Z))): Coenzyme A + Phosphatidylethanolamine (18:1(9Z)/18:1(9Z)) = 1-Acyl-sn-glycero-3-phosphoethanolamine (18:1(9Z)) + (9Z)-octadecenoyl-coa
